MNXR207069: reaction in the MetaNetX namespace

Reaction: trans-urocanate (MNXM1108290) [side 1] = trans-urocanate (MNXM1108290) [side 2]
Mass and charge balanced. Transport between compartments.

The same reaction in each source database:
- VMH URCANt: Urocanate [cytosol] => Urocanate [extracellular]
